Receptor: AGTR1
Organism: Homo sapiens
Protein name: Type-1 angiotensin II receptor

Ligands in cell-cell communication lists:
- AGT (Angiotensinogen): listed by CellCall (via LIANA), CellChatDB (via LIANA), CellChatDB v2, CellPhoneDB (via LIANA), CellPhoneDB v5, CellTalkDB, ConnectomeDB2025, Guide to Pharmacology (via LIANA), HPMR (via LIANA), ICELLNET v2, LIANA consensus, LRdb, NicheNet v1, NicheNet v2, OmniPath ligrecextra, Pavlicev 2017, Ramilowski 2015, Raredon 2019, connectomeDB2020, iTALK; AGT signalling; secreted signaling; KEGG: hsa04080; Signaling by Angiotensinogen; ligand-receptor; secreted ligand; literature supported; stimulation; Vasoactive; PMID 15930094, 9797979, 10993080, 21464395, 10193788, 12006574, 17138938, 2775266, 37540598, 16597412, 17346243, 16189514
- HRAS (GTPase HRas): listed by CellTalkDB, LIANA consensus, LRdb, OmniPath ligrecextra, Ramilowski 2015, connectomeDB2020, iTALK; plasma membrane ligand; literature supported; PMID 26198319, 32196115, 8753867
- UBA52 (Ubiquitin-ribosomal protein eL40 fusion protein): listed by LRdb, OmniPath ligrecextra, iTALK
- (-)-Morphine: listed by MetaLinksDB; metabolite binding; score 382
- 2-Arachidonyl Glycerol ether: listed by MetaLinksDB; metabolite binding; score 205
- ANXA1 (Annexin A1): listed by NicheNet v1; predicted
- APP (Amyloid-beta precursor protein): listed by NicheNet v1; predicted
- AVP (Vasopressin-neurophysin 2-copeptin): listed by NicheNet v1; predicted
- Acetaldehyde: listed by MetaLinksDB; metabolite binding; score 322
- Acetylcholine: listed by MetaLinksDB; metabolite activation; score 933
- Adenosine: listed by MetaLinksDB; metabolite binding; score 237
- Alfentanil: listed by MetaLinksDB; metabolite binding; score 273
- Amitriptyline: listed by MetaLinksDB; metabolite binding; score 286
- Amoxapine: listed by MetaLinksDB; metabolite binding; score 214
- Amphetamine: listed by MetaLinksDB; metabolite binding; score 275
- Anandamide: listed by MetaLinksDB; metabolite binding; score 274
- CCK (Cholecystokinin): listed by NicheNet v1; predicted
- Carvedilol: listed by MetaLinksDB; metabolite binding; score 435
- Chlorpromazine: listed by MetaLinksDB; metabolite binding; score 267
- Ciprofloxacin: listed by MetaLinksDB; metabolite binding; score 282
- Clenbuterol: listed by MetaLinksDB; metabolite binding; score 276
- Cyclohexylamine: listed by MetaLinksDB; metabolite binding; score 307
- D-Mannose: listed by MetaLinksDB; metabolite binding; score 322
- Desipramine: listed by MetaLinksDB; metabolite binding; score 280
- Dopamine: listed by MetaLinksDB; metabolite binding; score 863; score 864; metabolite inhibition
- EDN1 (Endothelin-1): listed by NicheNet v1; predicted
- EDN2 (Endothelin-2): listed by NicheNet v1; predicted
- EDN3 (Endothelin-3): listed by NicheNet v1; predicted
- F2 (Prothrombin): listed by NicheNet v1; predicted
- GAST (Gastrin): listed by NicheNet v1; predicted
- GCG (Pro-glucagon): listed by NicheNet v1; predicted
- GHRL (Appetite-regulating hormone): listed by NicheNet v1; predicted
- GNRH1 (Progonadoliberin-1): listed by NicheNet v1; predicted
- GRP (Gastrin-releasing peptide): listed by NicheNet v1; predicted
- Glycine: listed by MetaLinksDB; metabolite binding; score 283
- HCRT (Hypocretin neuropeptide precursor): listed by NicheNet v1; predicted
- Histamine: listed by MetaLinksDB; metabolite binding; score 935; metabolite activation
- KISS1 (Metastasis-suppressor KiSS-1): listed by NicheNet v1; predicted
- KNG1 (Kininogen-1): listed by NicheNet v1; predicted
- NMB (Neuromedin-B): listed by NicheNet v1; predicted
- NMS (Neuromedin-S): listed by NicheNet v1; predicted
- NMU (Neuromedin-U): listed by NicheNet v1; predicted
- NPFF (Pro-FMRFamide-related neuropeptide FF): listed by NicheNet v1; predicted
- NPS (Neuropeptide S): listed by NicheNet v1; predicted
- NTS (Neurotensin/neuromedin N): listed by NicheNet v1; predicted
- Norepinephrine: listed by MetaLinksDB; metabolite binding; score 943
- Nortriptyline: listed by MetaLinksDB; metabolite binding; score 286
- OXT (Oxytocin-neurophysin 1 proprotein): listed by NicheNet v1; predicted
- Oxymetazoline: listed by MetaLinksDB; metabolite binding; score 270
- PA(16:0/16:0): listed by MetaLinksDB; metabolite binding; score 322
- PE(16:0/16:0): listed by MetaLinksDB; metabolite binding; score 322
- PMCH (Pro-MCH): listed by NicheNet v1; predicted
- PROK1 (Prokineticin-1): listed by NicheNet v1; predicted
- PROK2 (Prokineticin-2): listed by NicheNet v1; predicted
- Palmitic acid: listed by MetaLinksDB; metabolite binding; score 945; metabolite activation
- Polyoxyethylene 40 monostearate: listed by MetaLinksDB; metabolite binding; score 287
- Prazosin: listed by MetaLinksDB; metabolite binding; score 413
- Prostaglandin E1: listed by MetaLinksDB; metabolite binding; score 271
- Prostaglandin E2: listed by MetaLinksDB; metabolite binding; score 940
- QRFP (Orexigenic neuropeptide QRFP): listed by NicheNet v1; predicted
- Retinal: listed by MetaLinksDB; metabolite binding; score 322
- SAA1 (Serum amyloid A-1 protein): listed by NicheNet v1; predicted
- Serotonin: listed by MetaLinksDB; metabolite binding; score 928
- Spironolactone: listed by MetaLinksDB; metabolite binding; score 879
- TAC1 (Protachykinin-1): listed by NicheNet v1; predicted
- TAC3 (Tachykinin-3): listed by NicheNet v1; predicted
- TRH (Pro-thyrotropin-releasing hormone): listed by NicheNet v1; predicted
- Tamsulosin: listed by MetaLinksDB; metabolite binding; score 325
- Thioproperazine: listed by MetaLinksDB; metabolite binding; score 275
- Thromboxane A2: listed by MetaLinksDB; metabolite inhibition; score 921
- Thymidine: listed by MetaLinksDB; metabolite binding; score 271
- Trazodone: listed by MetaLinksDB; metabolite binding; score 209
- Trehalose: listed by MetaLinksDB; metabolite binding; score 322
- UTS2 (Urotensin-2): listed by NicheNet v1; predicted
- UTS2B (Urotensin-2B): listed by NicheNet v1; predicted
- Uridine 5'-diphosphate: listed by MetaLinksDB; metabolite binding; score 917
- Valsartan: listed by MetaLinksDB; metabolite binding; score 999; metabolite inhibition; metabolite activation
- XCL1 (Lymphotactin): listed by NicheNet v1; predicted
- XCL2 (Cytokine SCM-1 beta): listed by NicheNet v1; predicted
- beta-Ionone: listed by MetaLinksDB; metabolite binding; score 322